Pathway: NAD(+) biosynthesis
Organism: Xylella fastidiosa (strain Temecula1 / ATCC 700964)

Class: Cofactor biosynthesis

Sub-pathway: iminoaspartate from L-aspartate (oxidase route)
Step 1 of 1: L-aspartate oxidase, gene nadB (PD_0868), UniProt Q87D19, EC 1.4.3.16
  L-aspartate + O2 => iminosuccinate + H2O2 [RHEA:25876]
  Cofactors: FAD
  Location: Cytoplasm
  Function: Catalyzes the oxidation of L-aspartate to iminoaspartate, the first step in the de novo biosynthesis of NAD(+).
  Evidence for the pathway: by similarity

Sub-pathway: nicotinate D-ribonucleotide from nicotinate
Step 1 of 1: Nicotinate phosphoribosyltransferase, gene pncB (PD_0393), UniProt Q87EC4, EC 6.3.4.21
  5-phospho-alpha-D-ribose 1-diphosphate + nicotinate + ATP + H2O = nicotinate beta-D-ribonucleotide + ADP + phosphate + diphosphate [RHEA:36163]
  Evidence for the pathway: by sequence model

Sub-pathway: deamido-NAD(+) from nicotinate D-ribonucleotide
Step 1 of 1: Probable nicotinate-nucleotide adenylyltransferase, gene nadD (PD_1233), UniProt Q87C62, EC 2.7.7.18
  nicotinate beta-D-ribonucleotide + ATP + H(+) = deamido-NAD(+) + diphosphate [RHEA:22860]
  Evidence for the pathway: by sequence model

Sub-pathway: NAD(+) from deamido-NAD(+) (L-Gln route)
Step 1 of 1: Glutamine-dependent NAD(+) synthetase, gene nadE (PD_0839), UniProt Q87D47, EC 6.3.5.1
  deamido-NAD(+) + L-glutamine + ATP + H2O = L-glutamate + AMP + diphosphate + NAD(+) + H(+) [RHEA:24384]
  Evidence for the pathway: by sequence model

Sub-pathway: quinolinate from iminoaspartate
Step 1 of 1: Quinolinate synthase, gene nadA (PD_0869), UniProt Q87D18, EC 2.5.1.72
  iminosuccinate + dihydroxyacetone phosphate => quinolinate + phosphate + 2 H2O + H(+) [RHEA:25888]
  Cofactors: [4Fe-4S] cluster
  Location: Cytoplasm
  Evidence for the pathway: by sequence model
